Regulon: NagC regulon
Species: Yersinia pestis KIM
Database: RegPrecise 3
Biological process: N-acetylglucosamine utilization
Effector: N-acetylglucosamine-6-phosphate
Regulator family: ROK
Regulator locus tag: y1200
Regulog: NagC - Enterobacteriales
Regulator type: Transcription factor
Regulation mode: repressor (activator)
Size: 15 genes in 5 operons
Method: comparative genomics reconstruction; positions are relative to the first gene's start codon

Regulated operons:
- nagE. Sites: ATTTTTTCGGATGATAAAATAAG at -270 (score 5.2); TTTAATTTGCGTTACGAAATAAT at -176 (score 6). Genes: nagE (y1203): PTS system, N-acetylglucosamine-specific IIABC component.
- nagB-nagA-nagC-nagD. Sites: ATTATTTCGTAACGCAAATTAAA at -245 (score 6); CTTATTTTATCATCCGAAAAAAT at -151 (score 5.2). Genes: nagB (y1202): Glucosamine-6-phosphate deaminase (EC 3.5.99.6); nagA (y1201): N-acetylglucosamine-6-phosphate deacetylase (EC 3.5.1.25); nagC (y1200): N-acetylglucosamine-6P-responsive transcriptional repressor NagC, ROK family; nagD (y1199): Phosphatase NagD predicted to act in N-acetylglucosamine utilization subsystem.
- chbB-chbC-chbA-chbR-chbG. Site: CTTATTTCGTCAAGAAAAAAATT at -242 (score 5). Genes: chbB (y1251): PTS system, chitobiose-specific IIB component (EC 2.7.1.69); chbC (y1252): PTS system, chitobiose-specific IIC component (EC 2.7.1.69); chbA (y1253): N,N'-diacetylchitobiose-specific PTS system, EIIA component; chbR (y1254): Chitobiose-specific regulator ChbR, AraC family; chbG (y1255): Cellobiose phosphotransferase system YdjC-like protein.
- manX-manY-manZ. Site: ATTTTTTCACTGACTAAAATAAA at -206 (score 5.1). Genes: manX (y2551): PTS system, mannose-specific IIAB component; manY (y2552): PTS system, mannose-specific IIc component; manZ (y2553): PTS system, mannose-specific IID component.
- glmU-glmS. Site: CTTGTTTTCTGTCGTAAAATAAG at -235 (score 4.8). Genes: glmU (y4133): N-acetylglucosamine-1-phosphate uridyltransferase (EC 2.7.7.23) / Glucosamine-1-phosphate N-acetyltransferase (EC 2.3.1.157); glmS (y4132): Glucosamine--fructose-6-phosphate aminotransferase [isomerizing] (EC 2.6.1.16).
